RHEA:82295: itaconate(out) + 3 Na(+)(out) = itaconate(in) + 3 Na(+)(in)

Left side:
- itaconate [itaconate(2−)] (outside): CHEBI:17240; formula C5H4O4, charge -2; SMILES C=C(CC(=O)[O-])C(=O)[O-]
- 3 x Na(+) [sodium(1+)] (outside): CHEBI:29101; formula Na, charge 1; SMILES [Na+]
Right side:
- itaconate [itaconate(2−)] (inside): CHEBI:17240; formula C5H4O4, charge -2; SMILES C=C(CC(=O)[O-])C(=O)[O-]
- 3 x Na(+) [sodium(1+)] (inside): CHEBI:29101; formula Na, charge 1; SMILES [Na+]
Reaction SMILES (left to right): C=C(CC(=O)[O-])C(=O)[O-].[Na+].[Na+].[Na+]>>C=C(CC(=O)[O-])C(=O)[O-].[Na+].[Na+].[Na+]
Status: approved, transport across a membrane, chemically balanced.

Enzymes curated in Swiss-Prot (3 proteins, 3 organisms):
- Homo sapiens (Human): SLC13A3, Na(+)/dicarboxylate cotransporter 3 (Q8WWT9; experimental; PMID:39116875)
- Mus musculus (Mouse): Slc13a3, Na(+)/dicarboxylate cotransporter 3 (Q91Y63; experimental; PMID:39116875)
- Rattus norvegicus (Rat): Slc13a3, Na(+)/dicarboxylate cotransporter 3 (Q9Z0Z5; by similarity)

Literature: PMID:39116875
